SKIL (SKI like proto-oncogene)
Homo sapiens, HTRIdb

Content: experimentally verified transcription factor binding to human genes, grouped by technique and paper

Chromatin Immunoprecipitation, PMID 16442497 (1):
- SMAD7 (SMAD family member 7)
